# Fatty acid oxidation

Organism: Homo sapiens
Source: MitoCarta3.0 (Rath et al. 2021, PMID:33174596)

Members (44):
- ACAA2 (acetyl-CoA acyltransferase 2): (matrix)
- ACACB (acetyl-CoA carboxylase beta): (outer membrane)
- ACAD10 (acyl-CoA dehydrogenase family member 10): (matrix)
- ACAD11 (acyl-CoA dehydrogenase family member 11): (inner membrane)
- ACADL (acyl-CoA dehydrogenase long chain): (inner membrane)
- ACADM (acyl-CoA dehydrogenase medium chain): (matrix)
- ACADS (acyl-CoA dehydrogenase short chain): (matrix)
- ACADSB (acyl-CoA dehydrogenase short/branched chain): (matrix)
- ACADVL (acyl-CoA dehydrogenase very long chain): (inner membrane)
- ACAT1 (acetyl-CoA acetyltransferase 1): (matrix)
- ACOT11 (acyl-CoA thioesterase 11): (matrix)
- ACSF2 (acyl-CoA synthetase family member 2): (matrix)
- ACSL1 (acyl-CoA synthetase long chain family member 1): (outer membrane)
- ACSL6 (acyl-CoA synthetase long chain family member 6): (outer membrane)
- ACSM1 (acyl-CoA synthetase medium chain family member 1): (matrix)
- ACSM2A (acyl-CoA synthetase medium chain family member 2A): (matrix)
- ACSM2B (acyl-CoA synthetase medium chain family member 2B): (matrix)
- ACSM3 (acyl-CoA synthetase medium chain family member 3): (matrix)
- ACSM4 (acyl-CoA synthetase medium chain family member 4): (matrix)
- ACSM5 (acyl-CoA synthetase medium chain family member 5): (matrix)
- ACSS1 (acyl-CoA synthetase short chain family member 1): (inner membrane)
- AMACR (alpha-methylacyl-CoA racemase): (matrix)
- CPT1A (carnitine palmitoyltransferase 1A): (outer membrane)
- CPT1B (carnitine palmitoyltransferase 1B): (outer membrane)
- CPT1C (carnitine palmitoyltransferase 1C): (outer membrane)
- CPT2 (carnitine palmitoyltransferase 2): (inner membrane)
- CRAT (carnitine O-acetyltransferase): (inner membrane)
- CROT (carnitine O-octanoyltransferase)
- DECR1 (2,4-dienoyl-CoA reductase 1): (matrix)
- ECHS1 (enoyl-CoA hydratase, short chain 1): (matrix)
- ECI1 (enoyl-CoA delta isomerase 1): (matrix)
- ECI2 (enoyl-CoA delta isomerase 2): (matrix)
- ETFA (electron transfer flavoprotein subunit alpha): (matrix)
- ETFB (electron transfer flavoprotein subunit beta): (matrix)
- ETFDH (electron transfer flavoprotein dehydrogenase): (inner membrane)
- HADH (hydroxyacyl-CoA dehydrogenase): (matrix)
- HADHA (hydroxyacyl-CoA dehydrogenase trifunctional multienzyme complex subunit alpha): (inner membrane)
- HADHB (hydroxyacyl-CoA dehydrogenase trifunctional multienzyme complex subunit beta): (inner membrane)
- HSD17B10 (hydroxysteroid 17-beta dehydrogenase 10): (matrix)
- MCEE (methylmalonyl-CoA epimerase): (matrix)
- MMUT (methylmalonyl-CoA mutase): (matrix)
- PCCA (propionyl-CoA carboxylase subunit alpha): (matrix)
- PCCB (propionyl-CoA carboxylase subunit beta): (matrix)
- SLC25A20 (solute carrier family 25 member 20): (inner membrane)

Parent terms: is a Lipid metabolism
